Caption: Mdm20 (magenta) is required for actin (green) cable stabilization through the N-acetylation of Trpm (light blue), which is mediated by NaB activity and involved in vacuole inheritance through actin-Trpm fibers. However, the present data show that Mdm20 deficiency suppresses mTORC2 activity by reducing Rictor (orange) expression, which may be regulated during de novo protein synthesis by the Nat5 (blue)-independent pathway. Because mTORC2 activates PKCα (light purple) and regulates actin (green) organization and cellular motility, these data indicate that Mdm20 modulates actin remodeling and cellular motility through the mTORC2 pathway. Additionally, Mdm20 regulates not only pAkt (pink), but also pFoxO1 (dark purple), through its effects on mTORC2 activity in response to serum starvation and insulin stimulation. Our findings show that Mdm20 acts as novel regulator of mTORC2 via its ability to regulate Rictor expression and is independent of NatB.
Paper: Mdm20 Modulates Actin Remodeling through the mTORC2 Pathway via Its Effect on Rictor Expression. Kunihiko Yasuda, et al. PLoS One. 2015;10(11):e0142943. PMC4658088, F8
Pathway figure: Mdm20 Modulates Actin Remodeling through the mTORC2 Pathway via Its Effect on Rictor Expression
